ARL6IP1
Organism: Homo sapiens
Identifier: Q15041
Protein name: ADP-ribosylation factor-like protein 6-interacting protein 1

Regulation collected from pathway and interaction resources:
- AR (Androgen receptor) regulates transcription of ARL6IP1 [HTRIdb; PMID 20610535]
- Binding partners, no direction known: ACSF2 [HuRI, IntAct; PMID 21516116, 25416956, 31515488, 32296183]; ARL4D [HPRD, SPIKE; PMID 10508919, 16189514]; ARL6 [HPRD, SPIKE; PMID 10508919, 16189514]; ARL6IP1 [HuRI, IntAct; PMID 25416956, 32296183]; CERT1 [HuRI, IntAct; PMID 25416956, 29892012, 31515488]; DIABLO [HINT, HuRI, IntAct; PMID 26871637, 25416956, 32296183]; FBXW7 [HPRD, SPIKE; PMID 16169070]; FDFT1 [HPRD, SPIKE; PMID 16169070]; FXR2 [HPRD, IntAct, SPIKE; PMID 16189514, 19060904, 16713569]; GAD2 [HuRI, IntAct; PMID 25416956, 32296183]; INPP5K [HPRD, HuRI, IntAct, SPIKE; PMID 16189514, 29892012, 32296183]; MYG1 [HuRI, IntAct; PMID 25416956, 32296183]; RETREG3 [HuRI, IntAct; PMID 25416956, 29892012, 32296183]; RTN4 [HINT, IntAct; PMID 33961781, 25416956]; SHMT2 [HINT, IntAct; PMID 26871637, 25416956]; SNX10 [HuRI, IntAct; PMID 25416956, 32296183]; SNX11 [HuRI, IntAct; PMID 25416956, 32296183]; SPG21 [HuRI, IntAct; PMID 25416956, 32296183]; SUCLA2 [HINT, HuRI, IntAct; PMID 26871637, 32296183]; TUFM [HINT, HuRI; PMID 25910212]; ZFYVE21 [HuRI, IntAct; PMID 25416956, 32296183]

Intercellular roles and location: intracellular, transmembrane